NF2: pathway-derived functional interactions
Reactome functional interaction network. Organism: Homo sapiens.

NF2 inhibits (-) [inhibition, same complex, shared input] PAK1.
NF2 inhibits (-) [inhibition] CDC42, RAC1.
NF2 is acted on by [activation] PRKACA.
NF2 is acted on by [expression control] PBX3.